MNXR172789: reaction in the MetaNetX namespace

Reaction: AKR4C8 (MNXM1100159) + NADP(+) (MNXM5) = Enzyme-ligand complex (MNXM162296)
Not balanced or not checked.
Compounds:
- AKR4C8 (MNXM1100159; sabiorkM:31017)
- NADP(+) (MNXM5; chebi:58349), C21H25N7O17P3, charge -3, SMILES NC(=O)C1=CC=C[N+]([C@@H]2O[C@H](COP(=O)([O-])OP(=O)([O-])OC[C@H]3O[C@@H](N4C=NC5=C4N=CN=C5N)[C@H](OP(=O)([O-])[O-])[C@@H]3O)[C@@H](O)[C@H]2O)=C1
- Enzyme-ligand complex (MNXM162296; sabiorkM:29030)
EC numbers: 1.1.1

The same reaction in each source database:
- SABIO-RK 14999: NADP+ + AKR4C8 = Enzyme-ligand complex
